Reaction: 3-alpha(S)-Strictosidine <-> Indole alkaloid (SABIO-RK)
Pathways: Ubiquinone and other terpenoid-quinone biosynthesis
KEGG Reaction: R04226